Relations of Homo sapiens WIZ in PhosphoSitePlus, through Pathway Commons

WIZ has its phosphorylation controlled by CHEK1 [PMID 16964243, 19276368, 21712546, 21851590, 21983960, 22496350 and 3 more].